MNXR167134: reaction in the MetaNetX namespace

Reaction: S-adenosyl-L-homocysteine + O-methyl gibberellin A1 = S-adenosyl-L-methionine + gibberellin A1
Mass and charge balanced.
Compounds:
- S-adenosyl-L-homocysteine (MNXM1102167; chebi:57856), C14H20N6O5S, charge 0, SMILES NC1=NC=NC2=C1N=CN2[C@@H]1O[C@H](CSCC[C@H]([NH3+])C(=O)[O-])[C@@H](O)[C@H]1O
- O-methyl gibberellin A1 (MNXM147241; chebi:73250), C20H26O6, charge 0, SMILES C=C1C[C@]23C[C@@]1(O)CC[C@H]2[C@@]12CC[C@H](O)[C@@](C)(C(=O)O1)[C@H]2[C@@H]3C(=O)OC
- S-adenosyl-L-methionine (MNXM1363767; chebi:59789), C15H23N6O5S, charge 1, SMILES C[S+](CC[C@H]([NH3+])C(=O)[O-])C[C@H]1O[C@@H](N2C=NC3=C2N=CN=C3N)[C@H](O)[C@@H]1O
- gibberellin A1 (MNXM1364179; chebi:58524), C19H23O6, charge -1, SMILES C=C1C[C@]23C[C@@]1(O)CC[C@H]2[C@@]12CC[C@H](O)[C@@](C)(C(=O)O1)[C@H]2[C@@H]3C(=O)[O-]

The same reaction in each source database:
- Rhea 36111: gibberellin A1 + S-adenosyl-L-methionine = O-methyl gibberellin A1 + S-adenosyl-L-homocysteine
